Altered glycosylation of MUC1 in tumor microenvironment
Homo sapiens pathway, WikiPathways WP4480
Classified as: neoplastic cell; macrophage; T cell; cancer; cancer pathway; disease pathway; dendritic cell

Altered MUC1 glycosylation extends to its role as a promoter of chronic inflammatory conditions that lead to malignant transformation
and cancer progression.  Inspired by Figure 3 in Cascio et al.

Steps of the pathway (the order is not curated; it follows the arrows of the diagram):
1. MUC1 leads to T cell; Dendritic cell; Macrophage
2. MUC1 stimulates IKBKG:CHUK:IKBKB complex
3. T cell; Dendritic cell; Macrophage leads to (TNF, IL6)
4. (TNF, IL6) leads to T cell; Dendritic cell; Macrophage
5. IKBKG:CHUK:IKBKB complex modifies NFKBIA:RELA:NFKB1 complex
6. NFKBIA:RELA:NFKB1 complex leads to RELA:NFKB1 complex
7. NFKBIA:RELA:NFKB1 complex leads to NFKBIA {P}
8. RELA:NFKB1 complex leads to MUC1 [nucleus]
9. MUC1 [nucleus] -- (NFKB1, RELA)
10. MUC1 leads to RELA:NFKB1 complex
11. nucleus leads to (TNF, IL6)

Also drawn, without a connecting line: TNF

Gene products (9): IKBKG, TNF, CHUK, IKBKB, NFKBIA, RELA, IL6, MUC1, NFKB1

Diagram labels: Recruitment of inflammatory cells; Nucleus; Cytokine transcription; Tumor cell
Notes on components:
- NFKBIA: "IkBA" originally
- NFKBIA {P}: "IkBA" originally
References:
- Gilmore TD (2006) Introduction to NF-kappaB: players, pathways, perspectives. Oncogene. PMID 17072321
- Cascio S et al. (2016) Intra- and Extra-Cellular Events Related to Altered Glycosylation of MUC1 Promote Chronic Inflammation, Tumor Progression, Invasion, and Metastasis. Biomolecules. PMID 27754373